(E)-6'-hydroxyferulate (cpd33536) in ModelSEED biochemistry

formula C10H9O5, charge -1, mass 209.178; SMILES COc1cc(/C=C/C(=O)[O-])c(O)cc1O; InChIKey QVTORZSLDIMFQS-NSCUHMNNSA-M

MetaCyc CPD-15073

Formed in:
- O2 + 2-Oxoglutarate + Ferulate => CO2 + Succinate + (E)-6'-hydroxyferulate (rxn41605)
Consumed in:
- (E)-6'-hydroxyferulate <=> (Z)-6'-hydroxyferulate (rxn47605)